Automatic matches of the figure's words to Homo sapiens gene names (unchecked): NR4A3

Caption: Metabolic pathway of AA in the rat. Reprinted (adapted) with permission from (Watzek et al. ). Copyright (2012) American Chemical Society
Paper: Mode of action-based risk assessment of genotoxic carcinogens. Andrea Hartwig, et al. Arch Toxicol. 2020;94(6):1787-1877. PMC7303094, Fig. 5
Pathway figure: Metabolic pathway of AA in the rat
